Relations of Homo sapiens AMDHD2 in KEGG, through Pathway Commons
These relations were computed from reaction records, so a cited paper may support only one of the underlying steps.

AMDHD2 catalyses a step that precedes the step catalysed by ACSM5; ACSS2 [PMID 10843999, 12623130]; ACY1 [PMID 9518469]; ALDH3A1; ALDH3A2; PAFAH2; PIGL; PON1; SAT2.